Zingerone
KEGG compound C17497
Also called: Zingiberone; Vanillylacetone; [0]-Paradol

Properties:
* Formula: C11H14O3
* Exact mass: 194.0943
* Mol weight: 194.23

Classification:
* Lipids > PK  Polyketides > PK15 Phenolic lipids > PK1502 Alkyl catechols and derivatives
* Phytochemical compounds > Shikimate / acetate-malonate pathway derived compounds > Others > Zingiber derived compounds

Cross-references:
* CAS: 122-48-5
* PubChem: 96023843
* ChEBI: 68657
* NIKKAJI: J5.356B
